Pathway figure: Tyrosine kinase receptor RON activates MAPK/RSK/CREB signal pathway to enhance CXCR4 expression and promote cell migration and invasion in bladder cancer
Paper: Tyrosine kinase receptor RON activates MAPK/RSK/CREB signal pathway to enhance CXCR4 expression and promote cell migration and invasion in bladder cancer. Junfeng Chen, et al. Aging (Albany NY). 2022 Sep 14;14(17):7093-7108. PMC9512502, F7
Candidate Homo sapiens genes, from OCR of the figure and alias matching: MSMB, MST1, TMPRSS13, LMLN, CREB1, CREB3, CREB5, CREB3L1, CREB3L2, CREB3L3, CREB3L4, CREM, ATF1, ATF2, RPS6KA3, AN, MAPK1, CXCR4, RPS6KA1, RPS6KA2, RPS6KA4, RPS6KA5, RPS6KA6, RPS6KB1, RPS6KB2

Caption: Proposed mechanistic scheme of RON promoting tumor invasion in bladder cancer. MSP stimulation induces RON dimerization by binding the sema domain, which stimulates the Erk1/2-RSK signal transduction pathway regulating RON-mediated activities such as cell growth and invasiveness. Activated ERK1 and ERK2 also stimulate RSK2 and promote RSK2 nuclear translocation, which induced CREB phosphorylation. Phospho-CREB binds cAMP-responsive element (CRE) site of CXCR4, thereby inducing its transcription and over-expression.
